CMN 131
KEGG compound C15663
Also called: Pyridyl-2-thioacetamide monohydrochloride

[Properties]
Formula: C7H8N2S. HCl
Exact mass: 188.0175
Mol weight: 188.6778

[Cross-references]
CAS: 26414-87-9
PubChem: 17396652
ChEBI: 80010
NIKKAJI: J2.795.712I
